# Frovatriptan
KEGG drug group DG00841

Class:
* Analgesic
* DG01484  5-HT1B-receptor agonist
* DG01485  5-HT1D-receptor agonist
* DG01518  5-HT1B/1D-receptor agonist
* DG01943  Triptan

Members:
* D07997  Frovatriptan (INN)
* D04264  Frovatriptan succinate (USAN)  <US>

Comment:
* ATC code: N02CC07
